Reaction: formate (MNXM39) + 3 [Oxidized NADPH---hemoprotein reductase] (MNXM729103) + estrone (MNXM734122) + 4 H2O (WATER) = 3 [Reduced NADPH---hemoprotein reductase] (MNXM728239) + androst-4-ene-3,17-dione (MNXM730402) + 3 O2 (MNXM735438)
Not balanced or not checked.

The same reaction in each source database:
- KEGG: Androstenedione + 3 Oxygen + 3 [Reduced NADPH---hemoprotein reductase] <=> Estrone + Formate + 4 H2O + 3 [Oxidized NADPH---hemoprotein reductase]

Names: androst-4-ene-3,17-dione monooxygenase (estrone-forming); aromatase
EC numbers: 1.14.14.14 (aromatase)
Source identifiers: KEGG R10515
MetaNetX MNXR113848
